MNXR204755: reaction in the MetaNetX namespace

Reaction: NADH + acetyl-CoA + cis,cis-tetradeca-5,8-dienoyl-CoA = trans,cis,cis-2,7,10-hexadecatrienoyl-CoA + 3 H(+) + CoA + NAD(+) + H2O
Mass and charge balanced.
Compounds:
- NADH (MNXM10; chebi:57945), C21H27N7O14P2, charge -2, SMILES NC(=O)C1=CN([C@@H]2O[C@H](COP(=O)([O-])OP(=O)([O-])OC[C@H]3O[C@@H](N4C=NC5=C4N=CN=C5N)[C@H](O)[C@@H]3O)[C@@H](O)[C@H]2O)C=CC1
- acetyl-CoA (MNXM1104266; chebi:57288), C23H34N7O17P3S, charge -4, SMILES CC(=O)SCCNC(=O)CCNC(=O)[C@H](O)C(C)(C)COP(=O)([O-])OP(=O)([O-])OC[C@H]1O[C@@H](N2C=NC3=C2N=CN=C3N)[C@H](O)[C@@H]1OP(=O)([O-])[O-]
- cis,cis-tetradeca-5,8-dienoyl-CoA (MNXM1364054; chebi:70713), C35H58N7O17P3S, charge 0, SMILES CCCCC/C=C\C/C=C\CCCC(=O)SCCNC(=O)CCNC(=O)[C@H](O)C(C)(C)COP(=O)(O)OP(=O)(O)OC[C@H]1O[C@@H](N2C=NC3=C2N=CN=C3N)[C@H](O)[C@@H]1OP(=O)(O)O
- trans,cis,cis-2,7,10-hexadecatrienoyl-CoA (MNXM1560319; vmhM:CE2433), C37H56N7O17P3S, charge -4, SMILES CCCCC/C=C/C/C=C/CCC/C=C/C(=O)SCCN=C([O-])CCN=C([O-])[C@@H](O)C(C)(C)COP(=O)(O)OP(=O)(O)OC[C@@H]1O[C@H](N2C=NC3=C(N)N=CN=C32)[C@@H](O)[C@H]1OP(=O)([O-])[O-]
- H(+) (MNXM1; mnx:PROTON), H, charge 1, SMILES [H+]
- CoA (MNXM727276; chebi:57287), C21H32N7O16P3S, charge -4, SMILES CC(C)(COP(=O)([O-])OP(=O)([O-])OC[C@H]1O[C@@H](N2C=NC3=C2N=CN=C3N)[C@H](O)[C@@H]1OP(=O)([O-])[O-])[C@@H](O)C(=O)NCCC(=O)NCCS
- NAD(+) (MNXM8; chebi:57540), C21H26N7O14P2, charge -1, SMILES NC(=O)C1=CC=C[N+]([C@@H]2O[C@H](COP(=O)([O-])OP(=O)([O-])OC[C@H]3O[C@@H](N4C=NC5=C4N=CN=C5N)[C@H](O)[C@@H]3O)[C@@H](O)[C@H]2O)=C1
- H2O (WATER; mnx:WATER), H2O, charge 0, SMILES [H]O[H]

The same reaction in each source database:
- VMH FAOXC163C142x: Nicotinamide adenine dinucleotide + Coenzyme A + Water + 2,7,10-hexadecatrienoylcoa => h + Nicotinamide adenine dinucleotide - reduced + Acetyl-CoA + 5,8-tetradecadienoylcoa
- VMH FAOXC163GC142m: Water + Nicotinamide adenine dinucleotide + Coenzyme A + 2,7,10-hexadecatrienoylcoa => h + Nicotinamide adenine dinucleotide - reduced + Acetyl-CoA + 5,8-tetradecadienoylcoa
